MNXR103318: Phosphatidylserine Golgi transport (yeast specific)

Reaction: Phosphatidylserine (yeast specific) (MNXM90655) [side 1] = Phosphatidylserine (yeast specific) (MNXM90655) [side 2]
Mass and charge balanced. Transport between compartments.
Compounds:
- Phosphatidylserine (yeast specific) (MNXM90655; biggM:ps_SC)

The same reaction in each source database:
- BiGG PStg_SC (Phosphatidylserine Golgi transport (yeast specific)): Phosphatidylserine  yeast specific C3840H7144N100O1000P100 [Golgi] = Phosphatidylserine  yeast specific C3840H7144N100O1000P100 [cytosol]
- BiGG PStm_SC (Phosphatidylserine mitochondrial transport (yeast specific)): Phosphatidylserine  yeast specific C3840H7144N100O1000P100 [mitochondrion] = Phosphatidylserine  yeast specific C3840H7144N100O1000P100 [cytosol]
- BiGG PStv_SC (Phosphatidylserine vacuolar transport (yeast specific)): Phosphatidylserine  yeast specific C3840H7144N100O1000P100 [vacuole] = Phosphatidylserine  yeast specific C3840H7144N100O1000P100 [cytosol]
